Pathway figure: Mulberry Leaf (Morus alba L.) Extracts and Its Chlorogenic Acid Isomer Component Improve Glucolipotoxicity-Induced Hepatic Lipid Accumulation via Downregulating miR-34a and Decreased Inflammation
Paper: Mulberry Leaf (Morus alba L.) Extracts and Its Chlorogenic Acid Isomer Component Improve Glucolipotoxicity-Induced Hepatic Lipid Accumulation via Downregulating miR-34a and Decreased Inflammation. Tsung-Yuan Yang, et al. Nutrients. 2022 Nov;14(22):4808. PMC9695749, F7
Candidate Homo sapiens genes, from OCR of the figure and alias matching: FASN, SIRT1, PPARA

Caption: The MLE and nCGA decreased inflammation by inhibiting NF-κB signaling, and regulating the SIRT1-AMPK pathway via miR-34a reduced lipogenesis.
